Organisms with evidence: Arabidopsis thaliana
Source: PlantCyc 17.0

Steps:
1. coniferaldehyde + a reduced [NADPH-hemoprotein reductase] + dioxygen => 5-hydroxy-coniferaldehyde + an oxidized [NADPH-hemoprotein reductase] + H2O (EC 1.14.14)
   enzyme: ferulate 5-hydroxylase [Populus trichocarpa], encoded by POPTR_0005s11950.1. Note: Ferulate-5-hydroxylase is the enzyme responsible for the last hydroxylation of the syringyl-type lignin precursors. The Populus trichocarpa gene PopF5H was found to be highly expressed in lignified tissues supporting its role in lignin biosynthesis. When placed under the control of the CaMV 35S promoter, the poplar F5H was able to complement the Arabidopsis thaliana fah1-2 mutation, which is defective in the accumulation of sinapic acid-derived metabolites, including the guaiacyl-syringyl lignin typical of angiosperms. Overexpression in wild-type A. thaliana substantially increased the level of syringyl units in lignins. These transgenic lines were also typified by substantial levels of S-units in root lignins, whereas these units are present in low amounts in wild-type A. thaliana. These results support the involvement of PopF5H in the biosynthesis of syringyl monolignols in Populus trichocarpa..
   enzyme: coniferyl aldehyde 5-hydroxylase [Arabidopsis thaliana], encoded by FAH1 (AT4G36220); evidence: PMID 10468559. Note: Although ferulate is a substrate of ferulate 5-hydroxylase when the enzyme was assayed in vitro, the Km for ferulate is 1000 times higher than that of coniferaldehyde and coniferalcohol.
   enzyme: coniferyl aldehyde 5-hydroxylase [Liquidambar styraciflua], encoded by AF139532; evidence: PMID 10430877. Note: A cDNA encoding a cytochrome P450 monooxygenase (LsM88) from sweetgum (Liquidambar styraciflua) xylem was cloned. Mass spectrometry-based functional analysis of LsM88 in yeast identified it as coniferyl aldehyde 5-hydroxylase (CAld5H). k(cat)/K(m) of CAld5H for coniferyl aldehyde was approximately 140 times greater than that for ferulate. More significantly, when coniferyl aldehyde and ferulate were present together, coniferyl aldehyde was a noncompetitive inhibitor (K(i) = 0.59 microM) of ferulate 5-hydroxylation, thereby eliminating the entire reaction sequence from ferulate to sinapate. In contrast, ferulate had no effect on coniferyl aldehyde 5-hydroxylation. 5-Hydroxylation also could not be detected for feruloyl-CoA or coniferyl alcohol. Therefore, in the presence of coniferyl aldehyde, ferulate 5-hydroxylation does not occur, and the syringyl monolignol can be synthesized only from coniferyl aldehyde.
2. S-adenosyl-L-methionine + 5-hydroxy-coniferaldehyde => H+ + S-adenosyl-L-homocysteine + sinapaldehyde (EC 2.1.1.68)
   enzyme: Caffeic acid 3-O-methyltransferase [Medicago sativa], encoded by M63853; evidence: PMID 11169195, 12084826. Note: Measurement of relative O-methyltransferase activities against all potential substrates in the monolignol pathway in developing alfalfa stem extracts revealed activities in the order: caffeoyl CoA > caffeoyl alcohol > 5-hydroxyferulic acid > caffeoyl aldehyde > 5-hydroxyconiferyl alcohol > 5-hydroxyferuloyl CoA > 5-hydroxyconiferaldehyde > caffeic acid. Maxima for all activities occurred in the seventh internode. In stem extracts from transgenic alfalfa with antisense downregulated caffeoyl CoA O-methyltransferase (CCoAOMT), activities with all substrates except for the two coenzyme A esters were unaffected. In contrast, downregulation of caffeic acid O-methyltransferase (COMT) reduced activities against the non-esterifed substrates in the order: 5-hydroxyconiferyl alcohol > 5-hydroxyferulic acid and caffeoyl alcohol > caffeoyl aldehyde > caffeic acid > 5-hydroxyconiferaldehyde. Recombinant COMT expressed in Escherichia coli exhibited the highest V(max)/K(m) values with 5-hydroxyconiferaldehyde and caffeoyl aldehyde, and the lowest with caffeic acid. These results indicate that COMT is unlikely to methylate caffeic acid during lignin biosynthesis in vivo, and provide enzymatic evidence for an alternative pathway to monolignols involving methylation of caffeoyl aldehyde and/or caffeoyl alcohol by COMT. The 2.2-A crystal structure of COMT in complex with S-adenosyl-L-homocysteine (SAH) and ferulic acid (ferulate form), as well as the 2.4-A crystal structure of COMT in complex with SAH and 5-hydroxyconiferaldehyde, provided a structural understanding of the observed substrate preferences. These crystal structures identify residues lining the active site surface that contact the substrates.
   enzyme: caffeate O-methyltransferase [Lolium perenne], encoded by AF033538; evidence: PMID 20952635. Note: A candidate caffeic acid O-methyltransferase (OMT1) was identified in perennial ryegrass (Lolium perenne) with an in planta spatio-temporal expression pattern that correlate well with the developmental profile of lignin deposition. Downregulation of OMT1 using an RNA interference-mediated silencing strategy caused dramatic changes in lignin level and composition in transgenic perennial ryegrass plants grown under both glasshouse and field conditions. In CCR1-deficient perennial ryegrass plants, metabolic profiling indicates the redirection of intermediates both within and beyond the core phenylpropanoid pathway. The combined results strongly support a key role for the OMT1 gene product in the biosynthesis of both syringyl- and guaiacyl-lignin subunits in perennial ryegrass. Both field-grown OMT1-deficient and CCR1-deficient perennial ryegrass plants showed enhanced digestibility without obvious detrimental effects on either plant fitness or biomass production. This highlights the potential of metabolic engineering not only to enhance the forage quality of grasses but also to produce optimal feedstock plants for biofuel production.
   enzyme: Caffeic acid 3-O-methyltransferase [Panicum virgatum], encoded by Pavirv00050859m; evidence: PMID 21321194. Note: Down-regulation of the switchgrass caffeic acid O-methyltransferase transcript abundance was mediated by RNA interference. The two most strongly down-regulated lines had 2225% and 2528% residual enzyme activity, respectively, depending on the substrates used (5-OH coniferaldehyde and caffeyl aldehyde). Decreases lignin content modestly, reduces the syringyl:guaiacyl lignin monomer ratio. Transgenic lines showed significant reduction in their acetyl bromide (AcBr) lignin content, syringyl (S) and guaiacyl (G) lignin monomer content, and S/G ratios for whole tillers (including stem, leaf, and sheath).
   enzyme: 5-hydroxy coniferaldehyde o-methyltransferase [Arabidopsis thaliana], encoded by OMT1 (AT5G54160); evidence: PMID 10700397, 12777055. Note: This enzyme has been shown to act as a 3'-O-methyltransferase on a variety of substrates, based both on in vitro assays and mutant phenotypes. The substrates characterized to date are quercetin [PMID 10700397, 12777055], myricetin, and caffeic acid, 5-OH-ferulic acid, 5-OH-coniferaldehyde, and 5-OH-coniferyl alcohol. Another papers identifies the enzyme as a flavonol 3'-methyltransferase.
3. sinapaldehyde + NADP+ + H2O => 2 H+ + sinapate + NADPH (EC 1.2.1)
   enzyme: sinapaldehyde dehydrogenase [Arabidopsis thaliana], encoded by ALDH2C4 (AT3G24503)
4. coniferaldehyde + NAD(P)+ + H2O => ferulate + NAD(P)H + 2 H+ (EC 1.2.1.68)
   enzyme: coniferyl aldehyde dehydrogenase [Arabidopsis thaliana], encoded by ALDH2C4 (AT3G24503)

Genes (8): POPTR_0005s11950, FAH1, AF139532, M63853, AF033538, Pavirv00050859m, OMT1, ALDH2C4

This is the pathway ferulate and sinapate biosynthesis

Identifier: PWY-5168
Pathway class: Cinnamate Biosynthesis
Linked pathways: sinapaldehyde -> monolignol biosynthesis; coniferaldehyde -> monolignol biosynthesis; sinapate -> sinapate ester biosynthesis
References: PMID 11960740, 14503002, 8972602, 11429408, 11967091, 12381722, 15161961, 10430877, 10468559, 14729911, 9721273

Summary:
General background: The formation of the free hydroxycinnamic acids such as caffeate, ferulate and sinapate has long been thought to derive through a series of hydroxylation and methylation reactions at the phenolic ring of cinnamic acid (free phenylpropanoid acid biosynthesis). However, intensive research directed towards the biosynthesis of phenylpropanoids has led to a significant change of the layout and interconnectivity of this central pathway (phenylpropanoid biosynthesis) giving rise to the biosynthesis of a vast variety of major secondary metabolites such as flavonoids, lignins, lignans, stilbenes and aurones [PMID 11960740] [PMID 14503002]. The discovery of new enzymes involved in the metabolic sequence of phenyplpropanoids caused the revision of the pathway generating ferulate and sinapate (this pathway) which constitute precursors for e.g. hydroxycinnamic esters (sinapate ester biosynthesis) the main secondary metabolites found in the mustard family [PMID 8972602]. About the pathway: The main stream in the phenylpropanoid pathway has been demonstrated to lead from p-coumarate to the various monolignols via coumaroyl-CoA and coniferyl aldehyde as the main branching intermediates (phenylpropanoid biosynthesis). The phenylpropanoid 3-hydroxylation resulting in the formation of 3,4-hydroxylated phenylpropanoids and their further metabolization has been shown to involve hydroxycinnamoyl-CoA esters as substrates [PMID 11429408] [PMID 11967091] [PMID 12381722] [PMID 15161961] whereas 5-hydroxylation and 5-methylation occur on the level of hydroxycinnamaldehydes and/or hydroxycinnamyl alcohols [PMID 10468559] [PMID 10430877]. The formation of the free phenylpropanoid acids ferulate and sinapate is catalyzed via the oxidation of the corresponding cinnamaldehydes as proposed earlier [PMID 10468559]. The gene (REF1) encoding the enzyme catalyzing the reaction, i.e. cinnamaldehyde dehydrogenase was characterized in Arabidopsis thaliana [PMID 14729911] and shown to possess both coniferyl aldehyde- and sinapyl aldehyde dehydrogenase activity. This enzymatic activity has been found earlier in bacteria where coniferyl aldehyde was converted to ferulate [PMID 9721273].
